7-Ala-angiotensin (1-7)
Rattus norvegicus, Comparative Toxicogenomics Database, MeSH C092006

7-Ala-angiotensin (1-7) results in decreased activity of protein:
- Lhb (PMID 22247282)
- Mmp1 (PMID 20837116)

7-Ala-angiotensin (1-7) results in decreased activity of protein modified form:
- Agt (PMID 22247282)

7-Ala-angiotensin (1-7) results in decreased susceptibility to protein modified form:
- Agt (PMID 20837116)

7-Ala-angiotensin (1-7) results in decreased expression of mRNA:
- Mmp2 (PMID 20837116)

7-Ala-angiotensin (1-7) results in increased expression of mRNA:
- Timp1 (PMID 20837116)

Interactions in context:
- 2-(2-amino-3-methoxyphenyl)-4H-1-benzopyran-4-one inhibits the reaction [7-Ala-angiotensin (1-7) inhibits the reaction [ACE2 protein inhibits the reaction [Lipopolysaccharides results in increased expression of IL1B protein]]] (PMID 27302421)
- 2-(2-amino-3-methoxyphenyl)-4H-1-benzopyran-4-one inhibits the reaction [7-Ala-angiotensin (1-7) inhibits the reaction [ACE2 protein inhibits the reaction [Lipopolysaccharides results in increased expression of TNF protein]]] (PMID 27302421)
- 2-(2-amino-3-methoxyphenyl)-4H-1-benzopyran-4-one inhibits the reaction [7-Ala-angiotensin (1-7) inhibits the reaction [ACE2 protein results in decreased susceptibility to Lipopolysaccharides]] (PMID 27302421)
- 7-Ala-angiotensin (1-7) inhibits the reaction [ACE2 protein inhibits the reaction [Lipopolysaccharides results in decreased expression of NFKBIA protein]] (PMID 27302421)
- 7-Ala-angiotensin (1-7) inhibits the reaction [ACE2 protein inhibits the reaction [Lipopolysaccharides results in increased expression of AGT protein]] (PMID 27302421)
- 7-Ala-angiotensin (1-7) inhibits the reaction [ACE2 protein inhibits the reaction [Lipopolysaccharides results in increased expression of IL1B protein]] (PMID 27302421)
- 7-Ala-angiotensin (1-7) inhibits the reaction [ACE2 protein inhibits the reaction [Lipopolysaccharides results in increased expression of IL6 protein]] (PMID 27302421)
- 7-Ala-angiotensin (1-7) inhibits the reaction [ACE2 protein inhibits the reaction [Lipopolysaccharides results in increased expression of TNF protein]] (PMID 27302421)
- 7-Ala-angiotensin (1-7) inhibits the reaction [ACE2 protein inhibits the reaction [Lipopolysaccharides results in increased phosphorylation of NFKB1 protein]] (PMID 27302421)
- 7-Ala-angiotensin (1-7) inhibits the reaction [ACE2 protein inhibits the reaction [Lipopolysaccharides results in increased phosphorylation of RELA protein]] (PMID 27302421)
- 7-Ala-angiotensin (1-7) inhibits the reaction [ACE2 protein promotes the reaction [Lipopolysaccharides results in increased expression of AGT protein alternative form]] (PMID 27302421)
- 7-Ala-angiotensin (1-7) inhibits the reaction [ACE2 protein promotes the reaction [Lipopolysaccharides results in increased expression of IL10 protein]] (PMID 27302421)
- 7-Ala-angiotensin (1-7) inhibits the reaction [ACE2 protein promotes the reaction [Lipopolysaccharides results in increased expression of MAS1 mRNA]] (PMID 27302421)
- 7-Ala-angiotensin (1-7) inhibits the reaction [ACE2 protein results in decreased susceptibility to Lipopolysaccharides] (PMID 27302421)
- pyrazolanthrone inhibits the reaction [7-Ala-angiotensin (1-7) inhibits the reaction [ACE2 protein inhibits the reaction [Lipopolysaccharides results in increased expression of IL1B protein]]] (PMID 27302421)
- pyrazolanthrone inhibits the reaction [7-Ala-angiotensin (1-7) inhibits the reaction [ACE2 protein inhibits the reaction [Lipopolysaccharides results in increased expression of TNF protein]]] (PMID 27302421)
- SB 203580 inhibits the reaction [7-Ala-angiotensin (1-7) inhibits the reaction [ACE2 protein inhibits the reaction [Lipopolysaccharides results in increased expression of IL1B protein]]] (PMID 27302421)
- SB 203580 inhibits the reaction [7-Ala-angiotensin (1-7) inhibits the reaction [ACE2 protein inhibits the reaction [Lipopolysaccharides results in increased expression of TNF protein]]] (PMID 27302421)
- 7-Ala-angiotensin (1-7) inhibits the reaction [Angiotensin-Converting Enzyme Inhibitors inhibits the reaction [AGT protein results in increased expression of CCN2 protein]] (PMID 19793108)
- 7-Ala-angiotensin (1-7) inhibits the reaction [LHB protein results in increased secretion of Progesterone] (PMID 22247282)
- 7-Ala-angiotensin (1-7) promotes the reaction [LHB protein results in increased secretion of Testosterone] (PMID 22247282)
- 7-Ala-angiotensin (1-7) inhibits the reaction [Lipopolysaccharides results in increased phosphorylation of MAPK1 protein] (PMID 27302421)
- 7-Ala-angiotensin (1-7) inhibits the reaction [Lipopolysaccharides results in increased phosphorylation of MAPK3 protein] (PMID 27302421)
- 7-Ala-angiotensin (1-7) binds to and results in decreased activity of MAS1 protein (PMID 19793108)
- 7-Ala-angiotensin (1-7) inhibits the reaction [angiotensin I (1-7) results in increased activity of MMP1 protein] (PMID 20837116)
- 7-Ala-angiotensin (1-7) inhibits the reaction [angiotensin I (1-7) results in increased expression of MMP2 mRNA] (PMID 20837116)
- 7-Ala-angiotensin (1-7) inhibits the reaction [angiotensin I (1-7) results in decreased expression of MYH7 mRNA] (PMID 20837116)
- 7-Ala-angiotensin (1-7) inhibits the reaction [angiotensin I (1-7) results in decreased expression of MYH7 protein] (PMID 20837116)
- 7-Ala-angiotensin (1-7) inhibits the reaction [angiotensin I (1-7) results in decreased expression of NPPA mRNA] (PMID 20837116)
- 7-Ala-angiotensin (1-7) inhibits the reaction [angiotensin I (1-7) results in decreased expression of NPPA protein] (PMID 20837116)
- 7-Ala-angiotensin (1-7) inhibits the reaction [angiotensin I (1-7) results in decreased expression of TIMP1 mRNA] (PMID 20837116)

Effects on cell and tissue processes:
- 7-Ala-angiotensin (1-7) inhibits the reaction [ACE2 protein inhibits the reaction [Lipopolysaccharides results in increased inflammatory response]], in Lung (PMID 27302421)
